Influenza Infection (SBML model, repository COVID-19-Causal-Reasoning/InfluenzaSBMLdemo) (part 4 of 4)

For centuries influenza epidemics have plagued man; with influenza probably being the disease described by Hippocrates in 412 BC. Today it remains a major cause of morbidity and mortality worldwide with large segments of the human population affected every year. Many animal species can be infected by influenza viruses, often with catastrophic consequences. An influenza pandemic is a continuing global level threat. The 1918 influenza pandemic is a modern example of how devastating such an event could be with an estimated 50 million deaths worldwide. Influenza viruses belong to the family of Orthomyxoviridae; viruses with segmented RNA genomes that are negative sense and single-stranded (Baltimore 1971). Influenza virus strains are named according to their type (A, B, or C), the species from which the virus was isolated (omitted if human), location of isolate, the number of the isolate, the year of isolation, and in the case of influenza A viruses, the hemagglutinin (H) and neuraminidase (N) subtype. For example, the virus of H5N1 subtype isolated from chickens in Hong Kong in 1997 is: influenza A/chicken/Hong Kong/220/97(H5N1) virus. Currently 16 different hemagglutinin (H1 to H16) subtypes and 9 different neuraminidase (N1 to N9) subtypes are known for influenza A viruses. Most human disease is due to influenza viruses of the A type. The events of influenza infection have been annotated in Reactome primarily use protein and genome references to the Influenza A virus A/Puerto Rico/8/1934 H1N1 strain. The influenza virus particle initially associates with a human host cell by binding to sialic acid receptors on the host cell surface. Sialic acids are found on many vertebrate cells and numerous viruses make use of this ubiquitous receptor. The bound virus is endocytosed by one of four distinct mechanisms. Once endocytosed the low endosomal pH sets in motion a number of steps that lead to viral membrane fusion mediated by the viral hemagglutinin (HA) protein, and the eventual release of the uncoated viral ribonucleoprotein complex into the cytosol of the host cell. The ribonucleoprotein complex is transported through the nuclear pore into the nucleus. Once in the nucleus, the incoming negative-sense viral RNA (vRNA) is transcribed into messenger RNA (mRNA) by a primer-dependent mechanism. Replication occurs via a two step process. A full-length complementary RNA (cRNA), a positive-sense copy of the vRNA, is first made and this in turn is used as a template to produce more vRNA. The viral proteins are expressed and processed and eventually assemble with vRNAs at what will become the budding sites on the host cell membrane. The viral protein and ribonucleoprotein complexes are assembled into complete viral particles and bud from the host cell, enveloped in the host cell's membrane. Infection of a human host cell with influenza virus triggers an array of defensive host processes. This coevolution has driven the development of host processes that interfere with viral replication, notably the production of type I interferon. At the some time the virus counters these responses with the viral NS1 protein playing a central role in the viral response to the host cells defense.

59. Glycosylation of NA: NA [endoplasmic reticulum membrane] [endoplasmic reticulum membrane] => Glycosylated NA [endoplasmic reticulum membrane] [endoplasmic reticulum membrane]
   Glycosylation of NA occurs within the endoplasmic reticulum and is believed to be neccessary for proper tetramerization of the NA dimers. Sugar residues become attached to four of the five potential glycosylation sites in the head of N1 neuraminidase (Hausman et al., 1997).